Reaction: UDPglucuronate + Etoposide <-> UDP + Glucuronosyletoposide (SABIO-RK)

Homo sapiens: glucuronosyltransferase (EC 2.4.1.17), UGT1A1 (P22309). Source: UDP-glucuronosyltransferase 1A1 is the principal enzyme responsible for etoposide glucuronidation in human liver and intestinal microsomes: structural characterization of phenolic and alcoholic glucuronides of etoposide and estimation of enzyme kinetics (PMID 17151191).
  - Etoposide + UDPglucuronate => Glucuronosyletoposide + UDP; tissue liver
  - Etoposide + UDPglucuronate => UDP + Glucuronosyletoposide; tissue liver
  - UDPglucuronate + Etoposide => Glucuronosyletoposide + UDP; tissue liver
  - UDPglucuronate + Etoposide => Glucuronosyletoposide + UDP; tissue liver; rate law Michaelis-Menten; recombinant; pH 7.4, 37 °C; concentration(UDPglucuronate) 0.002 M, concentration(unknown compound) 0.5 mg/ml, concentration(Etoposide) 1e-06 to 0.002 M, Vmax/Km(Etoposide) 7.333e-06 l g^-1 s^-1, Vmax 2.067e-09 ± 6.667e-11 mol s^-1 g^-1, Km(Etoposide) 0.000285 ± 3.4e-05 M
  - UDPglucuronate + Etoposide => UDP + Glucuronosyletoposide; tissue liver; rate law Michaelis-Menten; recombinant; pH 7.4, 37 °C; concentration(unknown compound) 0.5 mg/ml, concentration(UDPglucuronate) 0.002 M, concentration(Etoposide) 1e-06 to 0.002 M, Km(Etoposide) 0.00053 ± 5.7e-05 M, Vmax 1.833e-09 ± 2e-10 mol s^-1 g^-1, Vmax/Km(Etoposide) 3.5e-06 l g^-1 s^-1
  - Etoposide + UDPglucuronate => UDP + Glucuronosyletoposide; tissue intestine; rate law Michaelis-Menten; recombinant; pH 7.4, 37 °C; concentration(UDPglucuronate) 0.002 M, concentration(Etoposide) 1e-06 to 0.002 M, Vmax/Km(Etoposide) 1.483e-06 l g^-1 s^-1, Km(Etoposide) 0.000608 ± 0.000123 M, concentration(unknown compound) 0.5 mg/ml, Vmax 9.067e-10 ± 8.333e-11 mol s^-1 g^-1
  - UDPglucuronate + Etoposide => UDP + Glucuronosyletoposide; tissue liver; rate law Michaelis-Menten; recombinant; pH 7.4, 37 °C; Vmax 2.083e-10 ± 8.333e-12 mol s^-1 g^-1, Vmax/Km(Etoposide) 9e-07 l g^-1 s^-1, concentration(UDPglucuronate) 0.002 M, concentration(Etoposide) 1e-06 to 0.002 M, concentration(unknown compound) 0.5 mg/ml, Km(Etoposide) 0.00023 ± 3.1e-05 M
  - Etoposide + UDPglucuronate => Glucuronosyletoposide + UDP; tissue liver; rate law Michaelis-Menten; recombinant; pH 7.4, 37 °C; Vmax 1.465e-10 ± 5e-12 mol s^-1 g^-1, concentration(Etoposide) 1e-06 to 0.002 M, Km(Etoposide) 0.00033 ± 3.8e-05 M, concentration(unknown compound) 0.5 mg/ml, concentration(UDPglucuronate) 0.002 M, Vmax/Km(Etoposide) 4.5e-07 l g^-1 s^-1
  - UDPglucuronate + Etoposide => UDP + Glucuronosyletoposide; tissue intestine; rate law Michaelis-Menten; recombinant; pH 7.4, 37 °C; Vmax 6.733e-11 ± 3.333e-12 mol s^-1 g^-1, concentration(Etoposide) 5e-06 to 0.002 M, concentration(UDPglucuronate) 0.002 M, concentration(unknown compound) 0.5 mg/ml, Vmax/Km(Etoposide) 2e-07 l g^-1 s^-1, Km(Etoposide) 0.000324 ± 3.6e-05 M
  - UDPglucuronate + Etoposide => UDP + Glucuronosyletoposide; tissue liver; rate law Michaelis-Menten; recombinant; pH 7.4, 37 °C; concentration(UDPglucuronate) 0.002 M, Vmax 4.383e-10 ± 2.333e-11 mol s^-1 g^-1, Km(Etoposide) 0.000753 ± 9e-05 M, Vmax/Km(Etoposide) 5.833e-07 l g^-1 s^-1, concentration(Etoposide) 1e-06 to 0.002 M, concentration(unknown compound) 0.5 mg/ml
  - UDPglucuronate + Etoposide => UDP + Glucuronosyletoposide; tissue liver; rate law Michaelis-Menten; recombinant; pH 7.4, 37 °C; concentration(Etoposide) 1e-06 to 0.002 M, concentration(UDPglucuronate) 0.002 M, Vmax/Km(Etoposide) 2.667e-07 l g^-1 s^-1, concentration(unknown compound) 0.5 mg/ml, Vmax 2.733e-10 ± 1.167e-11 mol s^-1 g^-1, Km(Etoposide) 0.00101 ± 9e-05 M
  - UDPglucuronate + Etoposide => UDP + Glucuronosyletoposide; tissue intestine; rate law Michaelis-Menten; recombinant; pH 7.4, 37 °C; Vmax/Km(Etoposide) 3e-07 l g^-1 s^-1, Km(Etoposide) 0.000922 ± 0.00019 M, concentration(Etoposide) 5e-06 to 0.002 M, concentration(unknown compound) 0.5 mg/ml, concentration(UDPglucuronate) 0.002 M, Vmax 2.75e-10 ± 2.833e-11 mol s^-1 g^-1
  - UDPglucuronate + Etoposide => Glucuronosyletoposide + UDP; tissue liver; inhibited by Bilirubin
  - Etoposide + UDPglucuronate => Glucuronosyletoposide + UDP; tissue liver; inhibited by Estradiol-17beta
  - Etoposide + UDPglucuronate => UDP + Glucuronosyletoposide; tissue liver; inhibited by Ethynyl estradiol
  - Etoposide + UDPglucuronate => UDP + Glucuronosyletoposide; tissue liver; inhibited by Bilirubin
Homo sapiens: glucuronosyltransferase (EC 2.4.1.17), UGT1A3 (P35503). Source: UDP-glucuronosyltransferase 1A1 is the principal enzyme responsible for etoposide glucuronidation in human liver and intestinal microsomes: structural characterization of phenolic and alcoholic glucuronides of etoposide and estimation of enzyme kinetics (PMID 17151191).
  - UDPglucuronate + Etoposide => UDP + Glucuronosyletoposide; tissue liver
  - UDPglucuronate + Etoposide => Glucuronosyletoposide + UDP; tissue liver
  - Etoposide + UDPglucuronate => UDP + Glucuronosyletoposide; tissue liver
  values for wildtype UGT1A1, pH 7.4, 37.0 °C: Km(Etoposide) 0.000285 M, Km(Etoposide) 0.00053 M, Km(Etoposide) 0.000608 M, Km(Etoposide) 0.00023 M, Km(Etoposide) 0.00033 M, Km(Etoposide) 0.000324 M, Km(Etoposide) 0.000753 M, Km(Etoposide) 0.00101 M, Km(Etoposide) 0.000922 M
  values for wildtype UGT1A8, pH 7.4, 37.0 °C: Km(Etoposide) 6.5e-05 M, Km(Etoposide) 8.3e-05 M, Km(Etoposide) 0.000113 M, Km(Etoposide) 0.000125 M
Homo sapiens: glucuronosyltransferase (EC 2.4.1.17), UGT1A8 (Q9HAW9). Source: UDP-glucuronosyltransferase 1A1 is the principal enzyme responsible for etoposide glucuronidation in human liver and intestinal microsomes: structural characterization of phenolic and alcoholic glucuronides of etoposide and estimation of enzyme kinetics (PMID 17151191).
  - Etoposide + UDPglucuronate => Glucuronosyletoposide + UDP; tissue liver
  - Etoposide + UDPglucuronate => Glucuronosyletoposide + UDP; tissue liver; rate law Michaelis-Menten; recombinant; pH 7.4, 37 °C; concentration(Etoposide) 5e-06 to 0.0005 M, Km(Etoposide) 6.5e-05 ± 9e-06 M, concentration(UDPglucuronate) 0.002 M, Vmax/Km(Etoposide) 3.5e-06 l g^-1 s^-1, Vmax 2.233e-10 ± 1e-11 mol s^-1 g^-1, concentration(unknown compound) 0.5 mg/ml
  - Etoposide + UDPglucuronate => UDP + Glucuronosyletoposide; tissue liver; rate law Michaelis-Menten; recombinant; pH 7.4, 37 °C; concentration(unknown compound) 0.5 mg/ml, concentration(Etoposide) 5e-06 to 0.0005 M, Vmax 8.8e-11 ± 3.333e-12 mol s^-1 g^-1, Vmax/Km(Etoposide) 1.05e-06 l g^-1 s^-1, concentration(UDPglucuronate) 0.002 M, Km(Etoposide) 8.3e-05 ± 1.1e-05 M
  - UDPglucuronate + Etoposide => Glucuronosyletoposide + UDP; tissue liver; inhibited by Etoposide; rate law Substrate inhibition; recombinant; pH 7.4, 37 °C; Km(Etoposide) 0.000113 ± 1.1e-05 M, concentration(unknown compound) 0.5 mg/ml, Ki(Etoposide) 0.001004 ± 0.000117 M, concentration(UDPglucuronate) 0.002 M, Vmax 3.183e-10 ± 1.667e-11 mol s^-1 g^-1, concentration(Etoposide) 5e-06 to 0.002 M, Vmax/Km(Etoposide) 2.833e-06 l g^-1 s^-1
  - Etoposide + UDPglucuronate => UDP + Glucuronosyletoposide; tissue liver; inhibited by Etoposide; rate law Substrate inhibition; recombinant; pH 7.4, 37 °C; Km(Etoposide) 0.000125 ± 5e-07 M, concentration(unknown compound) 0.5 mg/ml, concentration(Etoposide) 5e-06 to 0.002 M, concentration(UDPglucuronate) 0.002 M, Vmax/Km(Etoposide) 9.167e-07 l g^-1 s^-1, Vmax 1.148e-10 ± 8.333e-12 mol s^-1 g^-1, Ki(Etoposide) 0.001421 ± 0.000233 M